Organism: Arabidopsis thaliana

Receptors in cell-cell communication lists:
1. AT4G08850: listed by PlantPhoneDB; from STRING
2. AT4G28650: listed by PlantPhoneDB; from STRING
3. PRK3 (Pollen receptor-like kinase 3): listed by PlantPhoneDB; from STRING
4. PRK6 (Pollen receptor-like kinase 6): listed by PlantPhoneDB; from literature

Ligand: LURE1.3
Protein name: Protein LURE 1.3